3-benzyl-3,6 -bis(cysteinylglycine)- 6-(hydroxymethyl)-DKP (cpd31394) in ModelSEED biochemistry

formula C22H29N6O9S2, charge -1, mass 586.634; SMILES N[C@@H](CS[C@@]1(CO)NC(=O)[C@@](Cc2ccccc2)(SC[C@H]([NH3+])C(=O)NCC(=O)[O-])NC1=O)C(=O)NCC(=O)[O-]; InChIKey CHBULTTUDAIWDP-HCIHMXRSSA-M

Synonyms: 3-benzyl-3,6 -bis(cysteinylglycine)- 6-(hydroxymethyl)-diketopiperazine; 3-benzyl-3,6 -bis(cysteinylglycine)- 6-(hydroxymethyl)piperazine-2,5-dione

MetaCyc CPD-17047

Formed in:
- 3-benzyl-3,6 -bis(glutathione)- 6-(hydroxymethyl)-DKP => H+ + 2 5-Oxoproline + 3-benzyl-3,6 -bis(cysteinylglycine)- 6-(hydroxymethyl)-DKP (rxn48304)
Consumed in:
- 2 H2O + H+ + 3-benzyl-3,6 -bis(cysteinylglycine)- 6-(hydroxymethyl)-DKP => 2 Glycine + 3-benzyl-3,6 -bis(cysteinyl)- 6-(hydroxymethyl)-DKP (rxn48329)